Pathway figure: Interleukin-21 Influences Glioblastoma Course: Biological Mechanisms and Therapeutic Potential
Paper: Interleukin-21 Influences Glioblastoma Course: Biological Mechanisms and Therapeutic Potential. Alberto Repici, et al. Cells. 2023 Sep;12(18):2284. PMC10526836, F1
Automatic matches of the figure's words to Homo sapiens gene names (unchecked): GRB2, MAK, IL21R, STAT3, JAK1, JAK3

Caption: Signaling pathway of IL-21.
